NAD(P)H dehydrogenase (quinone)
Rhea reaction RHEA:46160 (part 1 of 2)

Enzyme classification: EC 1.6.5.2, NAD(P)H dehydrogenase (quinone); EC 1.6.5.9, NADH:ubiquinone reductase (non-electrogenic)
Equation: a quinone + NADH + H(+) = a quinol + NAD(+)
Participants:
- a quinone [1,4-benzoquinones]: CHEBI:132124; formula C6O2R4, charge 0; SMILES [1*]C1=C([2*])C(=O)C([3*])=C([4*])C1=O
- NADH [NADH(2−)]: CHEBI:57945; formula C21H27N7O14P2, charge -2; SMILES NC(=O)C1=CN([C@@H]2O[C@H](COP(=O)([O-])OP(=O)([O-])OC[C@H]3O[C@@H](n4cnc5c(N)ncnc54)[C@H](O)[C@@H]3O)[C@@H](O)[C@H]2O)C=CC1
- H(+) [hydron]: CHEBI:15378; formula H, charge 1; SMILES [H+]
- a quinol [hydroquinones]: CHEBI:24646; formula C6H2O2R4, charge 0; SMILES [1*]c1c([2*])c(O)c([3*])c([4*])c1O
- NAD(+) [NAD(1−)]: CHEBI:57540; formula C21H26N7O14P2, charge -1; SMILES NC(=O)c1ccc[n+]([C@@H]2O[C@H](COP(=O)([O-])OP(=O)([O-])OC[C@H]3O[C@@H](n4cnc5c(N)ncnc54)[C@H](O)[C@@H]3O)[C@@H](O)[C@H]2O)c1
Reaction SMILES (left to right): [1*]C1=C([2*])C(=O)C([3*])=C([4*])C1=O.NC(=O)C1=CN([C@@H]2O[C@H](COP(=O)([O-])OP(=O)([O-])OC[C@H]3O[C@@H](N4C=NC5=C4N=CN=C5N)[C@H](O)[C@@H]3O)[C@@H](O)[C@H]2O)C=CC1.[H+]>>[1*]C1=C(O)C([4*])=C([3*])C(O)=C1[2*].NC(=O)C1=CC=C[N+]([C@@H]2O[C@H](COP(=O)([O-])OP(=O)([O-])OC[C@H]3O[C@@H](N4C=NC5=C4N=CN=C5N)[C@H](O)[C@@H]3O)[C@@H](O)[C@H]2O)=C1
Status: approved, chemically balanced.
Gene Ontology function: GO:0050136 NADH dehydrogenase (quinone) (non-electrogenic) activity
Cross-references: EcoCyc NQOR-RXN; MetaCyc NQOR-RXN; MetaCyc 1.6.99.5-RXN; KEGG R07358
Specific form of: A + NADH + H(+) = AH2 + NAD(+) (RHEA:11356); a quinone + AH2 = a quinol + A (RHEA:51920)
General form of 8 reaction(s):
- a ubiquinone + NADH + H(+) = a ubiquinol + NAD(+) (RHEA:23152)
- a menaquinone + NADH + H(+) = a menaquinol + NAD(+) (RHEA:29235)
- 1,4-benzoquinone + NADH + H(+) = hydroquinone + NAD(+) (RHEA:60660)
- ubiquinone-10 + NADH + H(+) = ubiquinol-10 + NAD(+) (RHEA:61984)
- menadione + NADH + H(+) = menadiol + NAD(+) (RHEA:69695)
- phylloquinone + NADH + H(+) = phylloquinol + NAD(+) (RHEA:74075)
- menaquinone-4 + NADH + H(+) = menaquinol-4 + NAD(+) (RHEA:74079)
- a 3-demethylubiquinone + NADH + 2 H(+) = a 3-demethylubiquinol + NAD(+) (RHEA:83235)

Enzymes curated in Swiss-Prot (312 proteins, 187 organisms):
- Arabidopsis thaliana (Mouse-ear cress): NDB3, External alternative NAD(P)H-ubiquinone oxidoreductase B3, mitochondrial (F4JJJ3); At4g36750, Probable NAD(P)H dehydrogenase (quinone) FQR1-like 2 (O23207; by similarity); NDA2, Internal alternative NAD(P)H-ubiquinone oxidoreductase A2, mitochondrial (O80874); NDB1, External alternative NAD(P)H-ubiquinone oxidoreductase B1, mitochondrial (Q1JPL4); At4g27270, Probable NAD(P)H dehydrogenase (quinone) FQR1-like 1 (Q6NQE2; by similarity); NDA1, Internal alternative NAD(P)H-ubiquinone oxidoreductase A1, mitochondrial (Q8GWA1); NDC1, Alternative NAD(P)H-ubiquinone oxidoreductase C1, chloroplastic/mitochondrial (Q8GXR9; experimental; PMID:21844348); NDB2, External alternative NAD(P)H-ubiquinone oxidoreductase B2, mitochondrial (Q94BV7); NQR, NADPH:quinone oxidoreductase (Q9LK88; experimental; PMID:10606758); FQR1, NAD(P)H dehydrogenase (quinone) FQR1 (Q9LSQ5; experimental; PMID:11842161); At5g58800, Probable NAD(P)H dehydrogenase (quinone) FQR1-like 3 (Q9LUX9; by similarity); NDB4, External alternative NAD(P)H-ubiquinone oxidoreductase B4, mitochondrial (Q9SKT7)
- Archaeoglobus fulgidus (strain ATCC 49558 / DSM 4304 / JCM 9628 / NBRC 100126 / VC-16): AF_0343, NAD(P)H dehydrogenase (quinone) (O29904; experimental; PMID:16672604)
- Escherichia coli (strain K12): ndh, Type II NADH:quinone oxidoreductase (P00393; experimental; PMID:10664466, PMID:2679883, PMID:6362717, PMID:6784762, PMID:7009604, PMID:7020757); kefF, Glutathione-regulated potassium-efflux system ancillary protein KefF (P0A754; experimental; PMID:21742892); kefG, Glutathione-regulated potassium-efflux system ancillary protein KefG (P0A756; by sequence model); wrbA, NAD(P)H dehydrogenase (quinone) (P0A8G6; experimental; PMID:16672604); chrR, Quinone reductase (P0AGE6; experimental; PMID:14766567); nfsB, NAD(P)H-dependent nitroreductase NfsB (P38489; curator inference; PMID:1472094, PMID:8947835); qorB, Quinone oxidoreductase 2 (P39315; experimental; PMID:18455185)
- Homo sapiens (Human): NQO1, NAD(P)H dehydrogenase [quinone] 1 (P15559; physiological direction left-to-right; experimental; PMID:8999809, PMID:9271353)
- Kluyveromyces marxianus (Yeast) (Candida kefyr): QOR, NADPH quinone oxidoreductase (Q8NJJ9; experimental; PMID:14536026)
- Mus musculus (Mouse): Nqo1, NAD(P)H dehydrogenase [quinone] 1 (Q64669; physiological direction left-to-right; experimental; PMID:8999809)
- Mycobacterium tuberculosis (strain ATCC 25618 / H37Rv): ndh, Type II NADH:quinone oxidoreductase Ndh (P95160; experimental; PMID:15767566, PMID:29522317); ndhA, Type II NADH:quinone oxidoreductase NdhA (P95200; experimental; PMID:15767566); lpdA, NAD(P)H dehydrogenase (quinone) (P9WHH7)
- Pseudomonas aeruginosa (strain ATCC 15692 / DSM 22644 / CIP 104116 / JCM 14847 / LMG 12228 / 1C / PRS 101 / PAO1): PA1024, NADH:quinone reductase (Q9I4V0; experimental; PMID:27502282); PA0949, NAD(P)H dehydrogenase (quinone) (Q9I509; by similarity)
- Pseudomonas putida (strain ATCC 47054 / DSM 6125 / CFBP 8728 / NCIMB 11950 / KT2440): chrR, Quinone reductase (Q88FF8; experimental; PMID:15840577)
- Rattus norvegicus (Rat): Nqo1, NAD(P)H dehydrogenase [quinone] 1 (P05982; physiological direction left-to-right; experimental; PMID:1703398, PMID:7862630, PMID:8999809)
- Solanum tuberosum (Potato): NDA1, Internal alternative NAD(P)H-ubiquinone oxidoreductase A1, mitochondrial (M0ZYF3); NDB1, External alternative NAD(P)H-ubiquinone oxidoreductase B1, mitochondrial (M1BYJ7); NAD(P)H:quinone oxidoreductase (Q8H9D2); NDB1, External alternative NAD(P)H-ubiquinone oxidoreductase B1, mitochondrial (Q9ST62; experimental; PMID:10571867, PMID:14731260); NDA1, Internal alternative NAD(P)H-ubiquinone oxidoreductase A1, mitochondrial (Q9ST63; experimental; PMID:10571867)
- Staphylococcus aureus (strain NCTC 8325 / PS 47): SAOUHSC_00878, Type II NADH:quinone oxidoreductase (Q2FZV7; experimental; PMID:26172206, PMID:28801048, PMID:29524843)
- Synechocystis sp. (strain ATCC 27184 / PCC 6803 / Kazusa): arsH, NADPH-dependent quinone reductase ArsH (P74312; experimental; PMID:22304305)
- Triphysaria versicolor (Yellow owl's clover): Quinone-oxidoreductase QR2 (Q9AYU0; experimental)
- Yarrowia lipolytica (strain CLIB 122 / E 150) (Yeast) (Candida lipolytica): NDH2, External alternative NADH-ubiquinone oxidoreductase, mitochondrial (F2Z699; experimental; PMID:10381390)
- Acidiphilium cryptum (strain JF-5): Acry_2002, NAD(P)H dehydrogenase (quinone) (A5G020; by sequence model)
- Acidithiobacillus ferrooxidans (strain ATCC 23270 / DSM 14882 / CIP 104768 / NCIMB 8455) (Ferrobacillus ferrooxidans (strain ATCC 23270)): AFE_0460, NAD(P)H dehydrogenase (quinone) (B7J4K3; by sequence model)
- Acidithiobacillus ferrooxidans (strain ATCC 53993 / BNL-5-31) (Leptospirillum ferrooxidans (ATCC 53993)): Lferr_0620, NAD(P)H dehydrogenase (quinone) (B5EMU4; by sequence model)
- Acidovorax ebreus (strain TPSY) (Diaphorobacter sp. (strain TPSY)): Dtpsy_0057, NAD(P)H dehydrogenase (quinone) (B9M9X5; by sequence model)
- Afipia carboxidovorans (strain ATCC 49405 / DSM 1227 / KCTC 32145 / OM5) (Oligotropha carboxidovorans): OCAR_5077, NAD(P)H dehydrogenase (quinone) (B6JBZ6; by sequence model)
- Agrobacterium fabrum (strain C58 / ATCC 33970) (Agrobacterium tumefaciens (strain C58)): Atu1728, NAD(P)H dehydrogenase (quinone) (P58795; by sequence model)
- Alkalilimnicola ehrlichii (strain ATCC BAA-1101 / DSM 17681 / MLHE-1): Mlg_1277, NAD(P)H dehydrogenase (quinone) (Q0A961; by sequence model)
- Aromatoleum aromaticum (strain DSM 19018 / LMG 30748 / EbN1) (Azoarcus sp. (strain EbN1)): AZOSEA12720, NAD(P)H dehydrogenase (quinone) (Q5P5L5; by sequence model)
- Azoarcus olearius: azo2968, NAD(P)H dehydrogenase (quinone) (A1K9S9; by sequence model)
- Azorhizobium caulinodans (strain ATCC 43989 / DSM 5975 / JCM 20966 / LMG 6465 / NBRC 14845 / NCIMB 13405 / ORS 571): AZC_4089, NAD(P)H dehydrogenase (quinone) (A8HRS7; by sequence model)
- Azotobacter vinelandii (strain DJ / ATCC BAA-1303): Avin_00380, NAD(P)H dehydrogenase (quinone) (C1DFX8; by sequence model)
- Beijerinckia indica subsp. indica (strain ATCC 9039 / DSM 1715 / NCIMB 8712): Bind_1932, NAD(P)H dehydrogenase (quinone) (B2IEF8; by sequence model)
- Bradyrhizobium diazoefficiens (strain JCM 10833 / BCRC 13528 / IAM 13628 / NBRC 14792 / USDA 110): blr7568, NAD(P)H dehydrogenase (quinone) (Q89D74; by sequence model)
- Bradyrhizobium sp. (strain BTAi1 / ATCC BAA-1182): BBta_1650, NAD(P)H dehydrogenase (quinone) (A5ECG6; by sequence model)
- Bradyrhizobium sp. (strain ORS 278): BRADO6142, NAD(P)H dehydrogenase (quinone) (A4Z0W6; by sequence model)
- Brucella abortus (strain 2308): BAB1_1070, NAD(P)H dehydrogenase (quinone) (Q2YQ23; by sequence model)
- Brucella abortus (strain S19): BAbS19_I09910, NAD(P)H dehydrogenase (quinone) (B2S5Q9; by sequence model)
- Brucella abortus biovar 1 (strain 9-941): BruAb1_1054, NAD(P)H dehydrogenase (quinone) (Q57D82; by sequence model)
- Brucella anthropi (strain ATCC 49188 / DSM 6882 / CCUG 24695 / JCM 21032 / LMG 3331 / NBRC 15819 / NCTC 12168 / Alc 37) (Ochrobactrum anthropi): Oant_2136, NAD(P)H dehydrogenase (quinone) (A6X0U8; by sequence model)
- Brucella canis (strain ATCC 23365 / NCTC 10854 / RM-666): BCAN_A1063, NAD(P)H dehydrogenase (quinone) (A9M560; by sequence model)
- Brucella melitensis biotype 1 (strain ATCC 23456 / CCUG 17765 / NCTC 10094 / 16M): BMEI0936, NAD(P)H dehydrogenase (quinone) (Q8YH68; by sequence model)
- Brucella melitensis biotype 2 (strain ATCC 23457): BMEA_A1089, NAD(P)H dehydrogenase (quinone) (C0RJ23; by sequence model)
- Brucella ovis (strain ATCC 25840 / 63/290 / NCTC 10512): BOV_1014, NAD(P)H dehydrogenase (quinone) (A5VQI8; by sequence model)
- Brucella suis (strain ATCC 23445 / NCTC 10510): BSUIS_A1092, NAD(P)H dehydrogenase (quinone) (B0CGJ9; by sequence model)
- Brucella suis biovar 1 (strain 1330): BR1049, NAD(P)H dehydrogenase (quinone) (Q8G0P0; by sequence model)
- Burkholderia ambifaria (strain ATCC BAA-244 / DSM 16087 / CCUG 44356 / LMG 19182 / AMMD) (Burkholderia cepacia (strain AMMD)): Bamb_6077, NAD(P)H dehydrogenase (quinone) (Q0B2K2; by sequence model)
- Burkholderia ambifaria (strain MC40-6): BamMC406_5841, NAD(P)H dehydrogenase (quinone) (B1Z3G9; by sequence model)
- Burkholderia cenocepacia (strain ATCC BAA-245 / DSM 16553 / LMG 16656 / NCTC 13227 / J2315 / CF5610) (Burkholderia cepacia (strain J2315)): BceJ2315_63650, NAD(P)H dehydrogenase (quinone) (B4EPK7; by sequence model)
- Burkholderia cenocepacia (strain HI2424): Bcen2424_6131, NAD(P)H dehydrogenase (quinone) (A0KCF0; by sequence model)
- Burkholderia lata (strain ATCC 17760 / DSM 23089 / LMG 22485 / NCIMB 9086 / R18194 / 383): Bcep18194_C7634, NAD(P)H dehydrogenase (quinone) (Q39LI8; by sequence model)
- Burkholderia multivorans (strain ATCC 17616 / 249): Bmul_6057, NAD(P)H dehydrogenase (quinone) (A9AT43; by sequence model)
- Burkholderia orbicola (strain AU 1054): Bcen_5766, NAD(P)H dehydrogenase (quinone) (Q1BIC1; by sequence model)
- Burkholderia orbicola (strain MC0-3): Bcenmc03_6613, NAD(P)H dehydrogenase (quinone) (B1KBY1; by sequence model)
- Burkholderia vietnamiensis (strain G4 / LMG 22486) (Burkholderia cepacia (strain R1808)): Bcep1808_6600, NAD(P)H dehydrogenase (quinone) (A4JT91; by sequence model)
- Candida albicans (strain SC5314 / ATCC MYA-2876) (Yeast): PST1, NAD(P)H quinone oxidoreductase PST1 (A0A1D8PHR5; curator inference; PMID:26325183); PST3, NAD(P)H quinone oxidoreductase PST3 (A0A1D8PT02; curator inference; PMID:26325183); YCP4, NAD(P)H quinone oxidoreductase YCP4 (A0A1D8PT03; curator inference; PMID:26325183); PST2, NAD(P)H quinone oxidoreductase PST2 (Q59Y37; curator inference; PMID:26325183)
- Caulobacter sp. (strain K31): Caul_4332, NAD(P)H dehydrogenase (quinone) (B0SZC3; by sequence model)
- Caulobacter vibrioides (strain ATCC 19089 / CIP 103742 / CB 15) (Caulobacter crescentus): CC_0791, NAD(P)H dehydrogenase (quinone) (Q9AA17; by sequence model)
- Caulobacter vibrioides (strain NA1000 / CB15N) (Caulobacter crescentus): CCNA_00833, NAD(P)H dehydrogenase (quinone) (B8H1H5; by sequence model)
- Cavia porcellus (Guinea pig): NQO1, NAD(P)H dehydrogenase [quinone] 1 (Q8CHK7; physiological direction left-to-right; by similarity)
- Chelativorans sp. (strain BNC1): Meso_1341, NAD(P)H dehydrogenase (quinone) (Q11IN8; by sequence model)
- Chromohalobacter israelensis (strain ATCC BAA-138 / DSM 3043 / CIP 106854 / NCIMB 13768 / 1H11) (Chromohalobacter salexigens): Csal_1148, NAD(P)H dehydrogenase (quinone) (Q1QYF4; by sequence model)
- Citrobacter koseri (strain ATCC BAA-895 / CDC 4225-83 / SGSC4696): CKO_02047, NAD(P)H dehydrogenase (quinone) (A8AI59; by sequence model); kefF, Glutathione-regulated potassium-efflux system ancillary protein KefF (A8ALQ5; by sequence model); kefG, Glutathione-regulated potassium-efflux system ancillary protein KefG (A8AQP1; by sequence model)
- Cronobacter sakazakii (strain ATCC BAA-894) (Enterobacter sakazakii): kefG, Glutathione-regulated potassium-efflux system ancillary protein KefG (A7ME22; by sequence model)
- Cupriavidus metallidurans (strain ATCC 43123 / DSM 2839 / NBRC 102507 / CH34) (Ralstonia metallidurans): Rmet_4096, NAD(P)H dehydrogenase (quinone) (Q1LFW3; by sequence model)
- Deinococcus radiodurans (strain ATCC 13939 / DSM 20539 / JCM 16871 / CCUG 27074 / LMG 4051 / NBRC 15346 / NCIMB 9279 / VKM B-1422 / R1): DR_A0214, NAD(P)H dehydrogenase (quinone) (Q9RYU4; by similarity)
- Dictyostelium discoideum (Social amoeba): rtn4ip1, NAD(P)H oxidoreductase RTN4IP1, mitochondrial (Q54II4; by similarity)
- Drosophila melanogaster (Fruit fly): Rtn4ip1, NAD(P)H oxidoreductase RTN4IP1, mitochondrial (Q8IPZ3; by similarity)
- Enterobacter cloacae: nfsB, NAD(P)H-dependent nitroreductase NfsB (Q01234; curator inference; PMID:1999405)
- Enterobacter sp. (strain 638): kefF, Glutathione-regulated potassium-efflux system ancillary protein KefF (A4W6F2; by sequence model); Ent638_1516, NAD(P)H dehydrogenase (quinone) (A4W916; by sequence model); kefG, Glutathione-regulated potassium-efflux system ancillary protein KefG (A4WFE5; by sequence model)
- Erwinia tasmaniensis (strain DSM 17950 / CFBP 7177 / CIP 109463 / NCPPB 4357 / Et1/99): kefG, Glutathione-regulated potassium-efflux system ancillary protein KefG (B2VK48; by sequence model)
- Escherichia coli (strain 55989 / EAEC): kefF, Glutathione-regulated potassium-efflux system ancillary protein KefF (B7L4G9; by sequence model); kefG, Glutathione-regulated potassium-efflux system ancillary protein KefG (B7L4M8; by sequence model); EC55989_1114, NAD(P)H dehydrogenase (quinone) (B7LFB3; by sequence model)
- Escherichia coli (strain ATCC 8739 / DSM 1576 / NBRC 3972 / NCIMB 8545 / WDCM 00012 / Crooks): kefG, Glutathione-regulated potassium-efflux system ancillary protein KefG (B1IPB3; by sequence model); kefF, Glutathione-regulated potassium-efflux system ancillary protein KefF (B1IRD0; by sequence model); EcolC_2591, NAD(P)H dehydrogenase (quinone) (B1IV93; by sequence model)
- Escherichia coli (strain K12 / DH10B): kefG, Glutathione-regulated potassium-efflux system ancillary protein KefG (B1X6K1; by sequence model); ECDH10B_1076, NAD(P)H dehydrogenase (quinone) (B1X9C5; by sequence model); kefF, Glutathione-regulated potassium-efflux system ancillary protein KefF (B1XC47; by sequence model)
- Escherichia coli (strain K12 / MC4100 / BW2952): kefF, Glutathione-regulated potassium-efflux system ancillary protein KefF (C4ZPX2; by sequence model); BWG_0858, NAD(P)H dehydrogenase (quinone) (C4ZQD2; by sequence model); kefG, Glutathione-regulated potassium-efflux system ancillary protein KefG (C4ZUK7; by sequence model)
- Escherichia coli (strain SE11): kefF, Glutathione-regulated potassium-efflux system ancillary protein KefF (B6HYZ7; by sequence model); kefG, Glutathione-regulated potassium-efflux system ancillary protein KefG (B6I2R0; by sequence model); ECSE_1066, NAD(P)H dehydrogenase (quinone) (B6I980; by sequence model)
- Escherichia coli (strain SMS-3-5 / SECEC): kefF, Glutathione-regulated potassium-efflux system ancillary protein KefF (B1LFY0; by sequence model); EcSMS35_2120, NAD(P)H dehydrogenase (quinone) (B1LJ00; by sequence model)
- Escherichia coli (strain UTI89 / UPEC): kefG, Glutathione-regulated potassium-efflux system ancillary protein KefG (Q1R5T1; by sequence model); UTI89_C1067, NAD(P)H dehydrogenase (quinone) (Q1RDL3; by sequence model); kefF, Glutathione-regulated potassium-efflux system ancillary protein KefF (Q1RGF2; by sequence model)
- Escherichia coli O127:H6 (strain E2348/69 / EPEC): kefF, Glutathione-regulated potassium-efflux system ancillary protein KefF (B7UI92; by sequence model); kefG, Glutathione-regulated potassium-efflux system ancillary protein KefG (B7UK62; by sequence model); E2348C_1055, NAD(P)H dehydrogenase (quinone) (B7UNY7; by sequence model)
- Escherichia coli O139:H28 (strain E24377A / ETEC): kefF, Glutathione-regulated potassium-efflux system ancillary protein KefF (A7ZHD9; by sequence model); EcE24377A_1122, NAD(P)H dehydrogenase (quinone) (A7ZKA9; by sequence model); kefG, Glutathione-regulated potassium-efflux system ancillary protein KefG (A7ZSM7; by sequence model)
- Escherichia coli O157:H7: kefG, Glutathione-regulated potassium-efflux system ancillary protein KefG (P0A758; by sequence model); chrR, Quinone reductase (P0AGE7; by similarity); Z1423/Z1504, NAD(P)H dehydrogenase (quinone) (Q8X4B4; by sequence model); kefF, Glutathione-regulated potassium-efflux system ancillary protein KefF (Q8XA24; by sequence model)
- Escherichia coli O157:H7 (strain EC4115 / EHEC): kefG, Glutathione-regulated potassium-efflux system ancillary protein KefG (B5YTQ8; by sequence model); ECH74115_1242, NAD(P)H dehydrogenase (quinone) (B5YU47; by sequence model); kefF, Glutathione-regulated potassium-efflux system ancillary protein KefF (B5YZ82; by sequence model)
- Escherichia coli O17:K52:H18 (strain UMN026 / ExPEC): ECUMN_1186, NAD(P)H dehydrogenase (quinone) (B7N3F9; by sequence model); kefF, Glutathione-regulated potassium-efflux system ancillary protein KefF (B7N7S1; by sequence model); kefG, Glutathione-regulated potassium-efflux system ancillary protein KefG (B7NDW0; by sequence model)
- Escherichia coli O1:K1 / APEC: kefF, Glutathione-regulated potassium-efflux system ancillary protein KefF (A1A795; by sequence model); Ecok1_09050, NAD(P)H dehydrogenase (quinone) (A1A9Q9; by sequence model); kefG, Glutathione-regulated potassium-efflux system ancillary protein KefG (A1AGN7; by sequence model)
- Escherichia coli O45:K1 (strain S88 / ExPEC): kefF, Glutathione-regulated potassium-efflux system ancillary protein KefF (B7MAG9; by sequence model); kefG, Glutathione-regulated potassium-efflux system ancillary protein KefG (B7MCW7; by sequence model); ECS88_1018, NAD(P)H dehydrogenase (quinone) (B7MIE9; by sequence model)
- Escherichia coli O6:H1 (strain CFT073 / ATCC 700928 / UPEC): kefF, Glutathione-regulated potassium-efflux system ancillary protein KefF (P0A755; by sequence model); kefG, Glutathione-regulated potassium-efflux system ancillary protein KefG (P0A757; by sequence model); c1140, NAD(P)H dehydrogenase (quinone) (P0A8G7; by sequence model)
- Escherichia coli O6:K15:H31 (strain 536 / UPEC): kefG, Glutathione-regulated potassium-efflux system ancillary protein KefG (Q0TCA9; by sequence model); ECP_1003, NAD(P)H dehydrogenase (quinone) (Q0TJ63; by sequence model); kefF, Glutathione-regulated potassium-efflux system ancillary protein KefF (Q0TLU3; by sequence model)
- Escherichia coli O7:K1 (strain IAI39 / ExPEC): kefF, Glutathione-regulated potassium-efflux system ancillary protein KefF (B7NHF0; by sequence model); ECIAI39_2150, NAD(P)H dehydrogenase (quinone) (B7NLC1; by sequence model); kefG, Glutathione-regulated potassium-efflux system ancillary protein KefG (B7NMB9; by sequence model)
- Escherichia coli O8 (strain IAI1): kefF, Glutathione-regulated potassium-efflux system ancillary protein KefF (B7M0E3; by sequence model); kefG, Glutathione-regulated potassium-efflux system ancillary protein KefG (B7M1Q3; by sequence model); ECIAI1_1048, NAD(P)H dehydrogenase (quinone) (B7M8Y8; by sequence model)
- Escherichia coli O81 (strain ED1a): kefF, Glutathione-regulated potassium-efflux system ancillary protein KefF (B7MNQ3; by sequence model); kefG, Glutathione-regulated potassium-efflux system ancillary protein KefG (B7N1D3; by sequence model)
- Escherichia coli O9:H4 (strain HS): kefF, Glutathione-regulated potassium-efflux system ancillary protein KefF (A7ZVZ8; by sequence model); EcHS_A1117, NAD(P)H dehydrogenase (quinone) (A7ZYV7; by sequence model); kefG, Glutathione-regulated potassium-efflux system ancillary protein KefG (A8A5F9; by sequence model)
- Escherichia fergusonii (strain ATCC 35469 / DSM 13698 / CCUG 18766 / IAM 14443 / JCM 21226 / LMG 7866 / NBRC 102419 / NCTC 12128 / CDC 0568-73): EFER_1155, NAD(P)H dehydrogenase (quinone) (B7LP27; by sequence model); kefG, Glutathione-regulated potassium-efflux system ancillary protein KefG (B7LS58; by sequence model); kefF, Glutathione-regulated potassium-efflux system ancillary protein KefF (B7LVT7; by sequence model)
